Organism: Homo sapiens

Complexes listed under this subunit:
Synaptonemal complex (SC): [this subunit], SYCP1, HORMAD1, HORMAD2, CEP131 [Compleat; PMID 10958662]

Subunit: CIT